# IME1-UME6 transcription activation complex
Organism: Saccharomyces cerevisiae S288C
Complex Portal accession: CPX-1415

Transcriptional activator that acts at promoters of early meiosis-specific genes and recruits the histone acetyl transferase Gcn5 to initiate transcription. Formation of the complex under meiotic induction conditions converts the URS1 element-binding protein, UME6, from a repressor to an activator resulting in the formation of asci. Phosphorylation of IME1 by RIM11 (P38615) is required for complex formation.

Gene Ontology: DNA binding transcription factor activity (GO:0003700); regulation of sporulation resulting in formation of a cellular spore (GO:0042173); transcription regulator complex (GO:0005667); nucleus (GO:0005634)

Components:
- IME1 (Meiosis-inducing protein 1, UniProt P21190)
- UME6 (Transcriptional regulatory protein UME6, UniProt P39001)

Evidence: physical interaction evidence used in manual assertion (ECO:0000353); intact:EBI-16629689